Organism: Mycobacterium abscessus ATCC 19977
Source: RegPrecise 3
Regulator type: Transcription factor
Regulation mode: repressor
Size: 1 genes in 1 operons
Method: comparative genomics reconstruction; positions are relative to the first gene's start codon

Regulated operons:
- mntH. Site: AGTTTCGGCTACTCTAACTT at -53 (score 5.4). Genes: mntH (MAB_1031c): Manganese transport protein MntH.

Regulon: MntR regulon
Biological process: Manganese homeostasis
Effector: Manganese ion, (Mn2+)
Regulator family: DtxR
Regulator locus tag: MAB_3110
Regulog: MntR - Mycobacteriaceae
